Reaction: Ala-Pro-Trp-Val + Dansyl-Pro-Lys-Arg = Dansyl-Pro-Lys-Arg-Ala-Pro-Trp-Val + H2O
Not balanced or not checked.
Compounds:
- Ala-Pro-Trp-Val (MNXM166921; sabiorkM:27214), C24H33N5O5, charge 0, SMILES CC(N)C(=O)N1CCCC1C(O)=NC(CC1=CNC2=CC=CC=C12)C(O)=NC(C(=O)O)C(C)C
- Dansyl-Pro-Lys-Arg (MNXM167606; sabiorkM:27215)
- Dansyl-Pro-Lys-Arg-Ala-Pro-Trp-Val (MNXM167607; sabiorkM:27216)
- H2O (WATER; mnx:WATER), H2O, charge 0, SMILES [H]O[H]

The same reaction in each source database:
- SABIO-RK: H2O + Dansyl-Pro-Lys-Arg-Ala-Pro-Trp-Val = Ala-Pro-Trp-Val + Dansyl-Pro-Lys-Arg

Names: astacin
EC numbers: 3.4.24.21 (astacin)
Source identifiers: SABIO-RK 11947
MetaNetX MNXR130940
